Regulated entity: ART1
Type: protein
Organism: Homo sapiens
Identifier: P52961
Protein name: GPI-linked NAD(P)(+)--arginine ADP-ribosyltransferase 1

Curated causal relations that act on it:
1. NPR1 (Atrial natriuretic peptide receptor 1) down-regulates the activity of ART1 by phosphorylation.
  Evidence (PMID 33024932; Homo sapiens): Art1 is a substrate for the kinase Npr1, which phosphorylates Art1 and, thereby, causes its inactivation by limiting its plasma membrane association.